Ortholog: small nucleolar RNA SNORD74
KEGG ortholog K14890
Symbol: SNORD74, U74, SNR64

## Genes in model organisms
  Homo sapiens (human): SNORD74B, 124900179, 124900295, 124900324, 124900325, SNORD74
  Mus musculus (house mouse): Gm26224
  Drosophila melanogaster (fruit fly): Dmel_CR34587, Dmel_CR34588, Dmel_CR34589
  Saccharomyces cerevisiae (budding yeast): SNR64
  Arabidopsis thaliana (thale cress): AT1G05427, AT1G18745
  Rattus norvegicus (rat): Snord74b
